MNXR167382: reaction in the MetaNetX namespace

Reaction: hexadecanoyl-CoA (MNXM1106160) + a 1-acyl-sn-glycero-3-phosphocholine (MNXM1108002) = 1-acyl-2-hexadecanoyl-sn-glycero-3-phosphocholine (MNXM146790) + CoA (MNXM727276)
Not balanced or not checked.
Compounds:
- hexadecanoyl-CoA (MNXM1106160; chebi:57379), C37H62N7O17P3S, charge -4, SMILES CCCCCCCCCCCCCCCC(=O)SCCNC(=O)CCNC(=O)[C@H](O)C(C)(C)COP(=O)([O-])OP(=O)([O-])OC[C@H]1O[C@@H](N2C=NC3=C2N=CN=C3N)[C@H](O)[C@@H]1OP(=O)([O-])[O-]
- a 1-acyl-sn-glycero-3-phosphocholine (MNXM1108002; chebi:58168), C9H19NO7P*, charge 0, SMILES [*]C(=O)OC[C@@H](O)COP(=O)([O-])OCC[N+](C)(C)C
- 1-acyl-2-hexadecanoyl-sn-glycero-3-phosphocholine (MNXM146790; chebi:75279), C25H49NO8P*, charge 0, SMILES [*]C(=O)OC[C@H](COP(=O)([O-])OCC[N+](C)(C)C)OC(=O)CCCCCCCCCCCCCCC
- CoA (MNXM727276; chebi:57287), C21H32N7O16P3S, charge -4, SMILES CC(C)(COP(=O)([O-])OP(=O)([O-])OC[C@H]1O[C@@H](N2C=NC3=C2N=CN=C3N)[C@H](O)[C@@H]1OP(=O)([O-])[O-])[C@@H](O)C(=O)NCCC(=O)NCCS

The same reaction in each source database:
- Rhea 37803: a 1-acyl-sn-glycero-3-phosphocholine + hexadecanoyl-CoA = 1-acyl-2-hexadecanoyl-sn-glycero-3-phosphocholine + CoA
